Organism: Homo sapiens

Subunits:
Endoribonuclease Dicer (DICER1, UniProt Q9UPY3), EC 3.1.26.3. Double-stranded RNA (dsRNA) endoribonuclease playing a central role in short dsRNA-mediated post-transcriptional gene silencing. Cleaves naturally occurring long dsRNAs and short hairpin pre-microRNAs (miRNA) into fragments of twenty-one to twenty-three nucleotides with 3' overhang of two nucleotides, producing respectively short interfering RNAs (siRNA) and mature microRNAs. SiRNAs and miRNAs serve as guide to direct the RNA-induced silencing complex (RISC) to complementary RNAs to degrade them or prevent their translation. Gene silencing mediated by siRNAs, also called RNA interference, controls the elimination of transcripts from mobile and repetitive DNA elements of the genome but also the degradation of exogenous RNA of viral origin for instance. The miRNA pathway on the other side is a mean to specifically regulate the expression of target genes.
Protein argonaute-2 (AGO2, UniProt Q9UKV8), EC 3.1.26.n2. Required for RNA-mediated gene silencing (RNAi) by the RNA-induced silencing complex (RISC). The 'minimal RISC' appears to include AGO2 bound to a short guide RNA such as a microRNA (miRNA) or short interfering RNA (siRNA). These guide RNAs direct RISC to complementary mRNAs that are targets for RISC-mediated gene silencing. The precise mechanism of gene silencing depends on the degree of complementarity between the miRNA or siRNA and its target. Binding of RISC to a perfectly complementary mRNA generally results in silencing due to endonucleolytic cleavage of the mRNA specifically by AGO2. Binding of RISC to a partially complementary mRNA results in silencing through inhibition of translation, and this is independent of endonuclease activity. May inhibit translation initiation by binding to the 7-methylguanosine cap, thereby preventing the recruitment of the translation initiation factor eIF4-E. May also inhibit translation initiation via interaction with EIF6, which itself binds to the 60S ribosomal subunit and prevents its association with the 40S ribosomal subunit. The inhibition of translational initiation leads to the accumulation of the affected mRNA in cytoplasmic processing bodies (P-bodies), where mRNA degradation may subsequently occur. In some cases RISC-mediated translational repression is also observed for miRNAs that perfectly match the 3' untranslated region (3'-UTR). Can also up-regulate the translation of specific mRNAs under certain growth conditions. Binds to the AU element of the 3'-UTR of the TNF (TNF-alpha) mRNA and up-regulates translation under conditions of serum starvation. Also required for transcriptional gene silencing (TGS), in which short RNAs known as antigene RNAs or agRNAs direct the transcriptional repression of complementary promoter regions.
Nuclear receptor coactivator 6 (NCOA6, UniProt Q14686). Nuclear receptor coactivator that directly binds nuclear receptors and stimulates the transcriptional activities in a hormone-dependent fashion. Coactivates expression in an agonist- and AF2-dependent manner. Involved in the coactivation of different nuclear receptors, such as for steroids (GR and ERs), retinoids (RARs and RXRs), thyroid hormone (TRs), vitamin D3 (VDR) and prostanoids (PPARs). Probably functions as a general coactivator, rather than just a nuclear receptor coactivator. May also be involved in the coactivation of the NF-kappa-B pathway. May coactivate expression via a remodeling of chromatin and its interaction with histone acetyltransferase proteins

Enzyme or complex: DICER1-NCOA6-AGO2 complex